Gasoline
Palaemon pugio, Comparative Toxicogenomics Database, MeSH D005742

Gasoline results in increased expression of protein:
- CRYAB, CYP2E1, HSP70, SOD2 (PMID 14961354)
